Pathway figure: Model of how OsDET1 deficiency leads to contradictory phenotypes related to  in OsDET1 RNAi plants
Paper: The De-Etiolated 1 Homolog of Arabidopsis Modulates the ABA Signaling Pathway and ABA Biosynthesis in Rice. Guangchao Zang, et al. Plant Physiol. 2016 Jun;171(2):1259-1276. PMC4902595, F11

Caption: Model of how OsDET1 deficiency leads to contradictory phenotypes related to in OsDET1 RNAi plants. OsDDB1 interacts with OsCOP10, OsDET1, and OsDDA1 to form the CDDD complex. The reduction of CDDD complex function hinders the ubiquitination of OsPYLs and causes the accumulation of OsPYLs. The accumulation of PYLs and promotes the stability of the PP2C--PYL ternary complex (). However, OsDET1 deficiency also leads to a decline in the content of in normal conditions. Thus, due to these opposing factors, OsDET1 deficiency only partly causes the hypersensitivity phenotype, such as closed stomatal pores and changes of pollen grain morphology, although it is unable to induce leaf senescence in normal development. The modulation of cuticular wax biosynthesis by the signaling pathway is distinct from the governing stomatal regulation, and the accumulation of cuticular waxes is reduced in OsDET1 RNAi plants. During dark treatment, is induced by continuous dark, which further enhances the response and finally leads to increased leaf senescence. The leaf senescence in turn promotes the synthesis of . Finally, OsDET1 RNAi plants exhibit a significantly accelerated leaf senescence phenotype.
